MK 2206
Homo sapiens, Comparative Toxicogenomics Database, MeSH C548887

MK 2206 results in decreased expression of protein:
- CD80, CD86, CEBPA, EDN1, IRF8 (PMID 34398343)
- ACTA2 (PMID 30502394)

MK 2206 results in increased expression of protein:
- EDNRB, VEGFA (PMID 34398343)
- EGFR, ERBB2 (PMID 27897231)
- F3 (PMID 25569083)

MK 2206 results in decreased phosphorylation of protein:
- AKT1, EIF4EBP1, RPS6 (PMID 22885370)
- AKT1S1 (PMID 28634229)

MK 2206 results in decreased secretion of protein:
- IL6, TNF (PMID 34398343)

MK 2206 results in increased phosphorylation of protein:
- AKT1 (PMID 27634878)

MK 2206 results in increased cleavage of protein:
- CASP3 (PMID 22885370)

MK 2206 affects the susceptibility to protein:
- FAS (PMID 31445927)

MK 2206 results in decreased expression of protein modified form:
- FLT1 (PMID 34398343)

MK 2206 results in increased secretion of protein:
- IL10 (PMID 34398343)

MK 2206 results in increased susceptibility to protein:
- TNF (PMID 31445927)

Interactions in context:
- [mangostin co-treated with MK 2206] results in decreased expression of ACTA2 protein (PMID 30502394)
- MK 2206 inhibits the reaction [Radon results in increased expression of ACTA2 protein] (PMID 32949624)
- MK 2206 inhibits the reaction [AGT protein modified form results in increased secretion of IL6 protein] (PMID 30354818)
- MK 2206 inhibits the reaction [AGT protein modified form results in increased secretion of TNF protein] (PMID 30354818)
- [mangostin co-treated with MK 2206] results in decreased phosphorylation of AKT1 protein (PMID 30502394)
- [mirdametinib co-treated with MK 2206] results in increased phosphorylation of AKT1 protein (PMID 27634878)
- MK 2206 inhibits the reaction [Benzo(a)pyrene results in increased phosphorylation of AKT1 protein] (PMID 24685774)
- MK 2206 inhibits the reaction [PNPLA2 protein results in increased phosphorylation of AKT1 protein] (PMID 31476254)
- MK 2206 inhibits the reaction [TMED3 protein results in increased phosphorylation of AKT1 protein] (PMID 34758370)
- MK 2206 results in decreased phosphorylation of and results in decreased activity of AKT1 protein (PMID 27897231)
- romidepsin inhibits the reaction [[mirdametinib co-treated with MK 2206] results in increased phosphorylation of AKT1 protein] (PMID 27634878)
- [STO 609 co-treated with MK 2206] results in decreased phosphorylation of AKT1S1 protein (PMID 28634229)
- MK 2206 inhibits the reaction [Cadmium Chloride results in increased expression of ATF4] (PMID 24057571)
- [mirdametinib co-treated with MK 2206] results in increased expression of BAK1 protein (PMID 27634878)
- [romidepsin co-treated with mirdametinib co-treated with MK 2206] results in increased expression of BAK1 protein (PMID 27634878)
- [romidepsin co-treated with MK 2206] results in increased expression of BAK1 protein (PMID 27634878)
- ESR1 protein alternative form promotes the reaction [MK 2206 inhibits the reaction [Estradiol results in decreased expression of BAX protein]] (PMID 34724321)
- MK 2206 inhibits the reaction [Estradiol results in decreased expression of BAX protein] (PMID 34724321)
- ESR1 protein alternative form promotes the reaction [MK 2206 inhibits the reaction [Estradiol results in increased expression of BCL2 protein]] (PMID 34724321)
- MK 2206 inhibits the reaction [Estradiol results in increased expression of BCL2 protein] (PMID 34724321)
- [mirdametinib co-treated with MK 2206] results in increased expression of BCL2L11 protein (PMID 27634878)
- [romidepsin co-treated with mirdametinib co-treated with MK 2206] results in increased expression of BCL2L11 protein (PMID 27634878)
- [romidepsin co-treated with MK 2206] results in increased expression of BCL2L11 protein (PMID 27634878)
- [benzyloxycarbonylleucyl-leucyl-leucine aldehyde co-treated with MK 2206] results in increased ubiquitination of BIRC5 protein (PMID 36807944)
- MK 2206 inhibits the reaction [Epirubicin results in increased expression of BIRC5 protein] (PMID 35872041)
- ESR1 protein alternative form promotes the reaction [MK 2206 inhibits the reaction [Estradiol results in decreased cleavage of CASP3 protein]] (PMID 34724321)
- [MK 2206 co-treated with platycodin D] results in increased activity of CASP3 protein (PMID 27897231)
- MK 2206 inhibits the reaction [Estradiol results in decreased cleavage of CASP3 protein] (PMID 34724321)
- MK 2206 inhibits the reaction [Soot analog results in increased expression of CASP3 protein] (PMID 30240709)
- [MK 2206 co-treated with platycodin D] results in increased activity of CASP7 protein (PMID 27897231)
- MK 2206 inhibits the reaction [Soot analog results in increased expression of CASP9 protein] (PMID 30240709)
- MK 2206 inhibits the reaction [cyanoginosin LR results in increased expression of CCND1 protein] (PMID 36115647)
- MK 2206 inhibits the reaction [RARRES2 protein results in increased expression of CD80 protein] (PMID 34398343)
- MK 2206 inhibits the reaction [RARRES2 protein results in increased expression of CD86 protein] (PMID 34398343)
- MK 2206 inhibits the reaction [Particulate Matter results in decreased expression of CDH1 protein] (PMID 32687961)
- MK 2206 inhibits the reaction [Radon results in decreased expression of CDH1 protein] (PMID 32949624)
- MK 2206 inhibits the reaction [Radon results in increased expression of CDH2 protein] (PMID 32949624)
- MK 2206 inhibits the reaction [RARRES2 protein results in increased expression of CEBPA protein] (PMID 34398343)
- MK 2206 inhibits the reaction [FAM83A protein results in increased expression of CTNNB1 protein] (PMID 34931434)
- MK 2206 inhibits the reaction [TMED3 protein results in increased expression of CTNNB1 protein] (PMID 34758370)
- MK 2206 inhibits the reaction [Particulate Matter results in increased expression of CXCL8 mRNA] (PMID 32687961)
- MK 2206 inhibits the reaction [RARRES2 protein results in increased expression of EDN1 protein] (PMID 34398343)
- MK 2206 inhibits the reaction [RARRES2 protein results in decreased expression of EDNRB protein modified form] (PMID 34398343)
- platycodin D inhibits the reaction [MK 2206 results in increased expression of EGFR protein] (PMID 27897231)
- MK 2206 inhibits the reaction [Epirubicin results in increased phosphorylation of EIF4EBP1 protein] (PMID 35872041)
- [platycodin D co-treated with MK 2206] results in decreased phosphorylation of EIF4EBP1 protein (PMID 27897231)
- platycodin D inhibits the reaction [MK 2206 results in increased expression of ERBB2 protein] (PMID 27897231)
- MK 2206 promotes the reaction [Cadmium Chloride results in increased expression of ERN1 protein] (PMID 29444456)
- MK 2206 inhibits the reaction [FAM83A protein results in increased phosphorylation of GSK3B protein] (PMID 34931434)
- MK 2206 inhibits the reaction [RARRES2 protein results in increased expression of FLT1 protein modified form] (PMID 34398343)
- MK 2206 inhibits the reaction [Radon results in increased expression of FN1 protein] (PMID 32949624)
- MK 2206 inhibits the reaction [[Cadmium Chloride results in increased abundance of Cadmium] which results in increased phosphorylation of FOXO3 protein] (PMID 30804470)
- MK 2206 inhibits the reaction [cyanoginosin LR results in increased expression of and results in increased phosphorylation of GSK3B protein] (PMID 36115647)
- MK 2206 inhibits the reaction [TMED3 protein results in increased phosphorylation of GSK3B protein] (PMID 34758370)
- MK 2206 inhibits the reaction [RARRES2 protein results in decreased secretion of IL10 protein] (PMID 34398343)
- MK 2206 inhibits the reaction [RARRES2 protein results in increased secretion of [IL12A protein binds to IL12B protein]] (PMID 34398343)
- MK 2206 results in decreased secretion of [IL12A protein binds to IL12B protein] (PMID 34398343)
- MK 2206 inhibits the reaction [Particulate Matter results in increased expression of IL1B mRNA] (PMID 31018152, 32687961)
- MK 2206 inhibits the reaction [Particulate Matter results in increased secretion of IL1B protein] (PMID 31018152)
- MK 2206 inhibits the reaction [Particulate Matter results in increased expression of IL6 mRNA] (PMID 32687961)
- MK 2206 inhibits the reaction [RARRES2 protein results in increased secretion of IL6 protein] (PMID 34398343)
- MK 2206 inhibits the reaction [RARRES2 protein results in increased expression of IRF8 protein] (PMID 34398343)
- MK 2206 promotes the reaction [butein results in increased lipidation of MAP1LC3B protein] (PMID 35130734)
- MK 2206 promotes the reaction [Cadmium Chloride results in increased expression of MAP3K5 protein] (PMID 29444456)
- [MK 2206 co-treated with mirdametinib] results in decreased phosphorylation of MAPK1 protein (PMID 27634878)
- [MK 2206 co-treated with mirdametinib] results in decreased phosphorylation of MAPK3 protein (PMID 27634878)
- [mirdametinib co-treated with MK 2206] results in increased expression of MCL1 protein (PMID 27634878)
- [romidepsin co-treated with mirdametinib co-treated with MK 2206] results in increased expression of MCL1 protein (PMID 27634878)
- [romidepsin co-treated with MK 2206] results in increased expression of MCL1 protein (PMID 27634878)
- MK 2206 inhibits the reaction [Radon results in increased expression of MTOR protein modified form] (PMID 32949624)
- [mirdametinib co-treated with MK 2206] results in increased cleavage of PARP1 protein (PMID 27634878)
- [romidepsin co-treated with MK 2206] results in increased cleavage of PARP1 protein (PMID 27634878)
- romidepsin promotes the reaction [[mirdametinib co-treated with MK 2206] results in increased cleavage of PARP1 protein] (PMID 27634878)
- MK 2206 inhibits the reaction [sphingosine 1-phosphate results in increased expression of PTGS2 protein] (PMID 26518876)
- MK 2206 inhibits the reaction [Taurocholic Acid results in increased expression of PTGS2 protein] (PMID 26518876)
- MK 2206 inhibits the reaction [RARRES2 protein results in decreased expression of VEGFA protein] (PMID 34398343)
- MK 2206 inhibits the reaction [RARRES2 protein results in increased secretion of TNF protein] (PMID 34398343)
- MK 2206 inhibits the reaction [Particulate Matter results in increased phosphorylation of RELA protein] (PMID 32687961)
- MK 2206 affects the reaction [Cadmium Chloride results in increased phosphorylation of RPS6KB1 protein] (PMID 28302721)
- MK 2206 inhibits the reaction [Epirubicin results in increased phosphorylation of RPS6KB1 protein] (PMID 35872041)
- MK 2206 inhibits the reaction [Radon results in increased expression of SNAI1 protein] (PMID 32949624)
- MK 2206 binds to and results in increased activity of THRB protein (PMID 25752796)
- MK 2206 inhibits the reaction [Particulate Matter results in decreased expression of TJP1 protein] (PMID 32687961)
- MK 2206 inhibits the reaction [1-nitropyrene results in increased expression of TNF mRNA] (PMID 28633978)
- MK 2206 inhibits the reaction [3-nitrofluoranthene results in increased expression of TNF mRNA] (PMID 28633978)
- MK 2206 inhibits the reaction [Particulate Matter results in increased expression of TNF mRNA] (PMID 32687961)
- MK 2206 inhibits the reaction [Radon results in increased expression of VIM protein] (PMID 32949624)
- MK 2206 promotes the reaction [Cadmium Chloride results in increased expression of XBP1 protein alternative form] (PMID 29444456)

Effects on cell and tissue processes:
- MK 2206 inhibits the reaction [bis(4-oxyphenyl)sulfide results in increased activation of protein kinase B activity], in MCF-7 Cells (PMID 27880919)
- MK 2206 inhibits the reaction [FAM83A protein results in increased activation of protein kinase B activity], in Ovary, Cell Line, Tumor (PMID 34931434)
- MK 2206 inhibits the reaction [Particulate Matter results in increased activation of protein kinase B activity], in Turbinates, Nasal Mucosa, Epithelial Cells, Cells, Cultured (PMID 32687961)
- MK 2206 inhibits the reaction [Radon results in increased activation of protein kinase B activity], in Bronchi, Epithelial Cells, Cell Line, Transformed (PMID 32949624)
- MK 2206 inhibits the reaction [RARRES2 protein results in increased activation of protein kinase B activity], in THP-1 Cells, Macrophages (PMID 34398343)
- MK 2206 inhibits the reaction [sphingosine 1-phosphate results in increased activation of protein kinase B activity], in Bile Ducts, Epithelial Cells, Cell Line, Tumor (PMID 26518876)
- MK 2206 inhibits the reaction [Taurocholic Acid results in increased activation of protein kinase B activity], in Bile Ducts, Epithelial Cells, Cell Line, Tumor (PMID 26518876)
- MK 2206 results in decreased activation of protein kinase B activity, in Bronchi, Epithelial Cells, Cell Line, Transformed (PMID 32949624)
- MK 2206 results in decreased activation of protein kinase B activity, in THP-1 Cells, Macrophages (PMID 34398343)
- BAK1 gene mutant form inhibits the reaction [MK 2206 promotes the reaction [mirdametinib promotes the reaction [romidepsin results in increased apoptotic process]]], in HCT116 Cells (PMID 27634878)
- BAK1 protein affects the reaction [BAX protein affects the reaction [mirdametinib promotes the reaction [MK 2206 promotes the reaction [romidepsin results in increased apoptotic process]]]], in HCT116 Cells (PMID 27634878)
- BAK1 protein affects the reaction [BAX protein affects the reaction [MK 2206 promotes the reaction [mirdametinib promotes the reaction [romidepsin results in increased apoptotic process]]]], in HCT116 Cells (PMID 27634878)
- BAK1 protein affects the reaction [BAX protein affects the reaction [MK 2206 promotes the reaction [romidepsin results in increased apoptotic process]]], in HCT116 Cells (PMID 27634878)
- BAX gene mutant form inhibits the reaction [mirdametinib promotes the reaction [MK 2206 promotes the reaction [romidepsin results in increased apoptotic process]]], in HCT116 Cells (PMID 27634878)
- BAX gene mutant form inhibits the reaction [MK 2206 promotes the reaction [mirdametinib promotes the reaction [romidepsin results in increased apoptotic process]]], in HCT116 Cells (PMID 27634878)
- BAX gene mutant form inhibits the reaction [MK 2206 promotes the reaction [romidepsin results in increased apoptotic process]], in HCT116 Cells (PMID 27634878)
- [belinostat co-treated with mirdametinib co-treated with MK 2206] results in increased apoptotic process, in HCT116 Cells (PMID 27634878)
- [belinostat co-treated with mirdametinib co-treated with MK 2206] results in increased apoptotic process, in A549 Cells (PMID 27634878)
- [mirdametinib co-treated with MK 2206] results in increased apoptotic process, in Pancreas, Cell Line, Tumor (PMID 27634878)
- mirdametinib promotes the reaction [[MK 2206 co-treated with romidepsin] results in increased apoptotic process], in Ovary, Cell Line, Tumor (PMID 27634878)
- mirdametinib promotes the reaction [MK 2206 promotes the reaction [romidepsin results in increased apoptotic process]], in Colon, Cell Line, Tumor (PMID 27634878)
- mirdametinib promotes the reaction [MK 2206 promotes the reaction [romidepsin results in increased apoptotic process]], in HCT116 Cells (PMID 27634878)
- MK 2206 affects the reaction [[Cadmium Chloride results in increased abundance of Cadmium] which results in increased apoptotic process], in Kidney Tubules, Proximal, Cell Line, Transformed (PMID 30804470)
- [MK 2206 co-treated with mirdametinib] results in increased apoptotic process, in A549 Cells (PMID 27634878)
- [MK 2206 co-treated with romidepsin] results in increased apoptotic process, in Ovary, Cell Line, Tumor (PMID 27634878)
- MK 2206 inhibits the reaction [Soot analog results in increased apoptotic process], in A549 Cells (PMID 30240709)
- MK 2206 promotes the reaction [butein results in increased apoptotic process], in Bone and Bones, Cell Line, Tumor (PMID 35130734)
- MK 2206 promotes the reaction [[mirdametinib co-treated with romidepsin] results in increased apoptotic process], in Ovary, Cell Line, Tumor (PMID 27634878)
- MK 2206 promotes the reaction [mirdametinib promotes the reaction [romidepsin results in increased apoptotic process]], in Colon, Cell Line, Tumor (PMID 27634878)
- MK 2206 promotes the reaction [mirdametinib promotes the reaction [romidepsin results in increased apoptotic process]], in HCT116 Cells (PMID 27634878)
- MK 2206 promotes the reaction [romidepsin results in increased apoptotic process], in Colon, Cell Line, Tumor (PMID 27634878)
- MK 2206 promotes the reaction [romidepsin results in increased apoptotic process], in HCT116 Cells (PMID 27634878)
- MK 2206 promotes the reaction [romidepsin results in increased apoptotic process], in A549 Cells (PMID 27634878)
- quinoline-val-asp(OMe)-CH2-OPH inhibits the reaction [mirdametinib promotes the reaction [MK 2206 promotes the reaction [romidepsin results in increased apoptotic process]]], in Colon, Cell Line, Tumor (PMID 27634878)
- quinoline-val-asp(OMe)-CH2-OPH inhibits the reaction [[MK 2206 co-treated with mirdametinib] results in increased apoptotic process], in A549 Cells (PMID 27634878)
- quinoline-val-asp(OMe)-CH2-OPH inhibits the reaction [MK 2206 promotes the reaction [mirdametinib promotes the reaction [romidepsin results in increased apoptotic process]]], in Colon, Cell Line, Tumor (PMID 27634878)
- quinoline-val-asp(OMe)-CH2-OPH inhibits the reaction [MK 2206 promotes the reaction [romidepsin results in increased apoptotic process]], in A549 Cells (PMID 27634878)
- quinoline-val-asp(OMe)-CH2-OPH inhibits the reaction [MK 2206 promotes the reaction [romidepsin results in increased apoptotic process]], in Colon, Cell Line, Tumor (PMID 27634878)
- quinoline-val-asp(OMe)-CH2-OPH inhibits the reaction [romidepsin promotes the reaction [[MK 2206 co-treated with mirdametinib] results in increased apoptotic process]], in A549 Cells (PMID 27634878)
- [romidepsin co-treated with mirdametinib co-treated with MK 2206] results in increased apoptotic process, in Pancreas, Cell Line, Tumor (PMID 27634878)
- [romidepsin co-treated with MK 2206 co-treated with mirdametinib] results in increased apoptotic process, in Lung, Cell Line, Tumor (PMID 27634878)
- [romidepsin co-treated with MK 2206] results in increased apoptotic process, in Pancreas, Cell Line, Tumor (PMID 27634878)
- romidepsin promotes the reaction [[mirdametinib co-treated with MK 2206] results in increased apoptotic process], in Pancreas, Cell Line, Tumor (PMID 27634878)
- romidepsin promotes the reaction [[MK 2206 co-treated with mirdametinib] results in increased apoptotic process], in A549 Cells (PMID 27634878)
- MK 2206 promotes the reaction [sapanisertib results in increased ATP metabolic process], in Pancreas, Tumor Cells, Cultured (PMID 29384525)
- MK 2206 promotes the reaction [[sapanisertib results in increased ATP metabolic process] which results in decreased abundance of Adenosine Triphosphate], in Pancreas, Tumor Cells, Cultured (PMID 29384525)
- MK 2206 promotes the reaction [Cisplatin results in increased autophagy], in Hep G2 Cells (PMID 30550853)
- MK 2206 inhibits the reaction [TMED3 protein results in increased cell chemotaxis], in A549 Cells (PMID 34758370)
- MK 2206 inhibits the reaction [TMED3 protein results in increased cell chemotaxis], in Lung, Cell Line, Tumor (PMID 34758370)
- MK 2206 inhibits the reaction [Cadmium Chloride results in increased cell death], in Kidney Tubules, Proximal, Epithelial Cells, Cell Line (PMID 25118938)
- [MK 2206 results in increased susceptibility to isobavachalcone] which results in decreased cell growth, in U937 Cells (PMID 30890322)
- [MK 2206 results in increased susceptibility to isobavachalcone] which results in decreased cell growth, in Blood, Cell Line, Tumor (PMID 30890322)
- [MK 2206 co-treated with platycodin D] results in decreased cell population proliferation, in Cell Line, Tumor (PMID 27897231)
- MK 2206 inhibits the reaction [A2M protein modified form results in increased cell population proliferation], in Prostate, Cell Line, Tumor (PMID 25720493)
- MK 2206 inhibits the reaction [butylbenzyl phthalate results in increased cell population proliferation], in MCF-7 Cells, Side-Population Cells, Stem Cells (PMID 27129165)
- MK 2206 inhibits the reaction [INS protein results in increased cell population proliferation], in Prostate, Cell Line, Tumor (PMID 25720493)
- MK 2206 affects the reaction [bisphenol AF affects cellular metabolic process], in MCF-7 Cells (PMID 30590302)
- [MK 2206 affects the susceptibility to FAS protein] which affects cellular metabolic process, in Hep G2 Cells (PMID 31445927)
- MK 2206 inhibits the reaction [[Cadmium Chloride results in increased abundance of Cadmium] which results in decreased cellular metabolic process], in Kidney Tubules, Proximal, Cell Line, Transformed (PMID 30804470)
- MK 2206 inhibits the reaction [[PNPLA2 protein results in increased cellular metabolic process] which results in increased phosphorylation of AKT1 protein], in Hep G2 Cells (PMID 31476254)
- MK 2206 inhibits the reaction [TMED3 protein results in increased cellular metabolic process], in A549 Cells (PMID 34758370)
- MK 2206 inhibits the reaction [TMED3 protein results in increased cellular metabolic process], in Lung, Cell Line, Tumor (PMID 34758370)
- MK 2206 promotes the reaction [butein results in decreased cellular metabolic process], in Bone and Bones, Cell Line, Tumor (PMID 35130734)
- MK 2206 promotes the reaction [Disulfiram results in decreased cellular metabolic process], in MCF-7 Cells (PMID 34182011)
- MK 2206 results in decreased cellular metabolic process, in Epithelium, Cell Line, Tumor (PMID 28960945)
- [MK 2206 results in increased susceptibility to TNF protein] which results in decreased cellular metabolic process, in Hep G2 Cells (PMID 31445927)
- MK 2206 inhibits the reaction [A2M protein modified form results in increased DNA biosynthetic process], in Prostate, Cell Line, Tumor (PMID 25720493)
- MK 2206 inhibits the reaction [INS protein results in increased DNA biosynthetic process], in Prostate, Cell Line, Tumor (PMID 25720493)
- [MK 2206 co-treated with mirdametinib] results in increased histone H3-K9 acetylation, in HCT116 Cells (PMID 27634878)
- [MK 2206 co-treated with romidepsin] results in increased histone H3-K9 acetylation, in HCT116 Cells (PMID 27634878)
- romidepsin promotes the reaction [[MK 2206 co-treated with mirdametinib] results in increased histone H3-K9 acetylation], in HCT116 Cells (PMID 27634878)
- MK 2206 inhibits the reaction [A2M protein modified form results in increased lipid biosynthetic process], in Prostate, Cell Line, Tumor (PMID 25720493)
- MK 2206 inhibits the reaction [INS protein results in increased lipid biosynthetic process], in Prostate, Cell Line, Tumor (PMID 25720493)
- MK 2206 inhibits the reaction [INS protein results in increased micronucleus organization], in HL-60 Cells (PMID 32305330)
- MK 2206 inhibits the reaction [Radon results in increased negative regulation of cell adhesion], in Bronchi, Epithelial Cells, Cell Line, Transformed (PMID 32949624)
- MK 2206 inhibits the reaction [AKT activator SC79 inhibits the reaction [1-Methyl-4-phenylpyridinium results in increased negative regulation of cell population proliferation]], in Neural Stem Cells, Cell Line, Tumor (PMID 31342299)
- MK 2206 promotes the reaction [1-Methyl-4-phenylpyridinium results in increased negative regulation of cell population proliferation], in Neural Stem Cells, Cell Line, Tumor (PMID 31342299)
- MK 2206 promotes the reaction [sapanisertib results in increased negative regulation of cell population proliferation], in Pancreas, Cell Line, Tumor (PMID 29384525)
- MK 2206 results in increased negative regulation of cell population proliferation, in Bone and Bones, Cell Line, Tumor (PMID 30974157)
- MK 2206 inhibits the reaction [[RARRES2 protein results in increased positive regulation of macrophage activation] which results in increased negative regulation of endothelial tube morphogenesis], in Placenta, Veins, Endothelial Cells (PMID 34398343)
- MK 2206 results in increased negative regulation of macrophage activation, in THP-1 Cells, Macrophages (PMID 34398343)
- [MK 2206 results in increased negative regulation of macrophage activation] which results in decreased expression of CD80 protein, in THP-1 Cells, Macrophages (PMID 34398343)
- [MK 2206 results in increased negative regulation of macrophage activation] which results in decreased expression of CD86 protein, in THP-1 Cells, Macrophages (PMID 34398343)
- [MK 2206 results in increased negative regulation of macrophage activation] which results in increased positive regulation of endothelial tube morphogenesis, in Placenta, Veins, Endothelial Cells (PMID 34398343)
- [MK 2206 results in increased negative regulation of macrophage activation] which results in increased positive regulation of trophoblast cell migration, in Trophoblasts, Cell Line, Transformed (PMID 34398343)
- MK 2206 results in increased negative regulation of protein kinase B signaling, in Kidney Tubules, Proximal, Cell Line (PMID 29444456)
- MK 2206 inhibits the reaction [[RARRES2 protein results in increased positive regulation of macrophage activation] which results in increased negative regulation of trophoblast cell migration], in Trophoblasts, Cell Line, Transformed (PMID 34398343)
- MK 2206 inhibits the reaction [FAM83A protein results in increased positive regulation of canonical Wnt signaling pathway], in Ovary, Cell Line, Tumor (PMID 34931434)
- MK 2206 inhibits the reaction [4,4'-bisphenol F results in increased positive regulation of cell population proliferation], in MCF-7 Cells (PMID 30195206)
- MK 2206 inhibits the reaction [bis(4-oxyphenyl)sulfide results in increased positive regulation of cell population proliferation], in MCF-7 Cells (PMID 27880919)
- MK 2206 inhibits the reaction [EN2 protein results in increased positive regulation of cell population proliferation], in A549 Cells, Cell Line, Tumor (PMID 37987507)
- MK 2206 inhibits the reaction [FAM83A protein results in increased positive regulation of cell population proliferation], in Ovary, Cell Line, Tumor (PMID 34931434)
- MK 2206 results in increased positive regulation of cysteine-type endopeptidase activity involved in apoptotic process, in Cell Line, Tumor (PMID 27897231)
- platycodin D promotes the reaction [MK 2206 results in increased positive regulation of cysteine-type endopeptidase activity involved in apoptotic process], in Cell Line, Tumor (PMID 27897231)
- MK 2206 inhibits the reaction [Radon results in increased positive regulation of epithelial cell proliferation], in Bronchi, Epithelial Cells, Cell Line, Transformed (PMID 32949624)
- MK 2206 inhibits the reaction [Radon results in increased positive regulation of epithelial to mesenchymal transition], in Bronchi, Epithelial Cells, Cell Line, Transformed (PMID 32949624)
- ESR1 protein alternative form promotes the reaction [MK 2206 inhibits the reaction [Estradiol results in increased positive regulation of ERK1 and ERK2 cascade]], in Liver, Hepatocytes, Cell Line, Tumor (PMID 34724321)
- MK 2206 inhibits the reaction [Estradiol results in increased positive regulation of ERK1 and ERK2 cascade], in Liver, Hepatocytes, Cell Line, Tumor (PMID 34724321)
- MK 2206 inhibits the reaction [AGT protein modified form results in increased positive regulation of heterotypic cell-cell adhesion], in THP-1 Cells (PMID 30354818)
- MK 2206 inhibits the reaction [RARRES2 protein results in increased positive regulation of macrophage activation], in THP-1 Cells, Macrophages (PMID 34398343)
- MK 2206 inhibits the reaction [[RARRES2 protein results in increased positive regulation of macrophage activation] which results in increased expression of CD80 protein], in THP-1 Cells, Macrophages (PMID 34398343)
- MK 2206 inhibits the reaction [[RARRES2 protein results in increased positive regulation of macrophage activation] which results in increased expression of CD86 protein], in THP-1 Cells, Macrophages (PMID 34398343)
- MK 2206 inhibits the reaction [Particulate Matter results in increased positive regulation of p38MAPK cascade], in Turbinates, Nasal Mucosa, Epithelial Cells, Cells, Cultured (PMID 32687961)
- MK 2206 inhibits the reaction [Cadmium Chloride results in increased positive regulation of protein kinase B signaling], in Kidney Tubules, Proximal, Cell Line (PMID 29444456)
- MK 2206 inhibits the reaction [4,4'-bisphenol F results in increased positive regulation of reactive oxygen species biosynthetic process], in MCF-7 Cells (PMID 30195206)
- MK 2206 inhibits the reaction [Particulate Matter results in increased positive regulation of reactive oxygen species biosynthetic process], in Turbinates, Nasal Mucosa, Epithelial Cells, Cells, Cultured (PMID 32687961)
- MK 2206 inhibits the reaction [EN2 protein results in increased positive regulation of wound healing], in A549 Cells, Cell Line, Tumor (PMID 37987507)
- MK 2206 inhibits the reaction [Amino Acids deficiency results in increased proton-transporting ATPase activity, rotational mechanism], in HEK293 Cells, Lysosomes (PMID 32409581)
- MK 2206 inhibits the reaction [bisphenol AF results in increased reactive oxygen species biosynthetic process], in MCF-7 Cells, Intracellular Space (PMID 30590302)
- MK 2206 inhibits the reaction [A2M protein modified form results in increased translation], in Prostate, Cell Line, Tumor (PMID 25720493)
- MK 2206 inhibits the reaction [INS protein results in increased translation], in Prostate, Cell Line, Tumor (PMID 25720493)
- MK 2206 inhibits the reaction [isobavachalcone results in decreased vacuole organization], in U937 Cells, Cytoplasm (PMID 30890322)
